SH3GL1
Type: protein
Organism: Homo sapiens
Identifier: Q99961
Protein name: Endophilin-A2

Curated causal relations that act on it:
- LRRK2 (Leucine-rich repeat serine/threonine-protein kinase 2) down-regulates SH3GL1 by phosphorylation.
  Evidence (PMID 22998870; Homo sapiens): We show that lrrk2 affects synaptic endocytosis by phosphorylating endoa at s75, a residue in the bar domain / our work uncovers a regulatory mechanism that indicates that reduced lrrk2 kinase activity facilitates endoa membrane association, while increased kinase activity inhibits membrane association.
- SRC (Proto-oncogene tyrosine-protein kinase Src) down-regulates SH3GL1 by phosphorylation at Tyr315 (QPSCKALyDFEPEND).
  Evidence (PMID 16054026; Homo sapiens): Further, we identified an interaction between fak's second pro-rich motif and endophilin a2's sh3 domain. This interaction served as an autophosphorylation-dependent scaffold to allow src phosphorylation of endophilin a2 at tyr315. Tyr315 phosphorylation inhibited endophilin/dynamin interactions, and blockade of tyr315 phosphorylation promoted endocytosis of mt1-mmp. Together, these results suggest a regulatory mechanism of cell invasion whereby fak promotes cell-surface presentation of mt1-mmp by inhibiting endophilin a2-dependent endocytosis.
- PTK2 (Focal adhesion kinase 1) acts, with unknown effect, on SH3GL1 by phosphorylation at Tyr315 (QPSCKALyDFEPEND).
  Evidence (PMID 16054026; Homo sapiens): These results identified y315 of endophilin a2 as a major phosphorylation site by fak/src complex. tyr315 phosphorylation inhibited endophilin/dynamin interactions, and blockade of tyr315 phosphorylation promoted endocytosis of mt1-mmp.
- SRC (Proto-oncogene tyrosine-protein kinase Src) acts, with unknown effect, on SH3GL1 by phosphorylation at Tyr315 (QPSCKALyDFEPEND).
  Evidence (PMID 16054026; Homo sapiens): These results identified y315 of endophilin a2 as a major phosphorylation site by fak/src complex. tyr315 phosphorylation inhibited endophilin/dynamin interactions, and blockade of tyr315 phosphorylation promoted endocytosis of mt1-mmp.